Caption: Network of the regulation of submergence and waterlogging growth, adaptation, and metabolic responses by ethylene, low oxygen, , and . Elongation growth is controlled by GA-mediated pathways, which act downstream of ethylene and . In rice group VII , SK1 and SK2 positively regulate internode elongation, presumably through the stimulation of GA-mediated starch consumption and elongation growth. Conversely, the rice group VII SUB1A inhibits shoot elongation by maintaining levels of the transcription factors SLR1 and SLRL1 to counterbalance GA responsiveness. In some species, underwater elongation involves hyponastic growth or the upward curvature of the leaf petiole or blade. The development of adventitious roots and aerenchyma is regulated by ethylene and . The presence of a thin gas film on underwater leaves helps maintain photosynthesis and, therefore, starch production. Oxygen deficiency dampens ATP energy levels. In germinating seeds of rice, CIPK15 promotes SnRK1 activity to enhance carbohydrate catabolism. Low-oxygen stress enhances the consumption of soluble carbohydrates in anaerobic reactions that generate ATP to maintain cellular homeostasis. In Arabidopsis, the up-regulation of genes encoding enzymes required for anaerobic metabolism requires the stabilization of group VII . This occurs conditionally, as oxygen levels decline, by inhibition of the Arg/N branch of the rule pathway of targeted proteolysis. All group VII of the Columbia-0 ecotype possess an N terminus that confers instability under aerated conditions and stability under oxygen deficiency. Orange, hormones/signaling molecules; green, physiological changes; purple, proteins/pathways; blue, metabolic components.
Paper: Waterproofing Crops: Effective Flooding Survival Strategies. Julia Bailey-Serres, et al. Plant Physiol. 2012 Dec;160(4):1698-1709. PMC3510103, F3
Pathway figure: Network of the regulation of submergence and waterlogging growth, adaptation, and metabolic responses by ethylene, low oxygen, , and
